Reaction: D-glucose + cyanidin 3-O-glucoside-7-O-(6-O-(p-hydroxybenzoyl)-glucoside) = Cyanidin 3,7-di-O-beta-D-glucoside + 1-O-(4-hydroxybenzoyl)-beta-D-glucose
Mass and charge balanced.
Compounds:
- D-glucose (MNXM1364061; chebi:4167), C6H12O6, charge 0, SMILES OC[C@H]1OC(O)[C@H](O)[C@@H](O)[C@@H]1O
- cyanidin 3-O-glucoside-7-O-(6-O-(p-hydroxybenzoyl)-glucoside) (MNXM1368231; seedM:cpd35370), C34H34O18, charge 0, SMILES O=C1C=C(O[C@@H]2O[C@H](COC(=O)C3=CC=C(O)C=C3)[C@@H](O)[C@H](O)[C@H]2O)C=C2OC(C3=CC=C(O)C(O)=C3)=C(O[C@@H]3O[C@H](CO)[C@@H](O)[C@H](O)[C@H]3O)C=C12
- Cyanidin 3,7-di-O-beta-D-glucoside (MNXM1370765; seedM:cpd31119), C27H30O16, charge 0, SMILES O=C1C=C(O[C@@H]2O[C@H](CO)[C@@H](O)[C@H](O)[C@H]2O)C=C2OC(C3=CC=C(O)C(O)=C3)=C(O[C@@H]3O[C@H](CO)[C@@H](O)[C@H](O)[C@H]3O)C=C12
- 1-O-(4-hydroxybenzoyl)-beta-D-glucose (MNXM146047; chebi:145301), C13H16O8, charge 0, SMILES O=C(O[C@@H]1O[C@H](CO)[C@@H](O)[C@H](O)[C@H]1O)C1=CC=C(O)C=C1

The same reaction in each source database:
- ModelSEED: Cyanidin 3,7-di-O-beta-D-glucoside + 1-O-4-hydroxybenzoyl-beta-D-glucose = D-Glucose + cyanidin 3-O-glucoside-7-O-(6-O-(p-hydroxybenzoyl)-glucoside)

Names: cyanidin 3,7-diglucoside acyltransferase

Source identifiers: ModelSEED rxn46317
MetaNetX MNXR196868
